fluvalinate
Homo sapiens, Comparative Toxicogenomics Database, MeSH C034227

Fluvalinate binds to protein:
- CDK2, CYP3A4, ERBB2, FGFR2, MMP9, NQO1, PPARD, RORA, RORC (PMID 32278787)

Interactions in context:
- fluvalinate analog promotes the reaction [Tetrachlorodibenzodioxin results in increased activity of AHR protein] (PMID 25684042)
- fluvalinate inhibits the reaction [pregna-4,17-diene-3,16-dione results in decreased activity of NR1H4 protein] (PMID 25257666)
- fluvalinate binds to and results in increased activity of NR1I2 protein (PMID 21115097)

Effects on cell and tissue processes:
- fluvalinate results in increased positive regulation of intracellular estrogen receptor signaling pathway, in Mammary Glands, Human, Cell Line (PMID 25449125)
